Coro1b (MGI:MGI:1345963)
Organism: Mus musculus
Type: Gene Ontology causal activity model

Annotated activities:
- Coro1b has protein binding; input Arpc2 [physical interaction: PMID 18836449]